Text mining of the figure suggests these Homo sapiens genes: PDCD4, PTEN, SMAD7, SMAD2, SMAD3, FAS, MMP2

Caption: Ischemic heart disease: the roles of miR-21 in CMs and CFs.Reported major signals in CMs. Pink lines: miR-21 decreases PDCD4/AP-1 to inhibit apoptosis. Blue lines: HIF-1α-induced miR-21 downregulates PTEN/AKT to reduce apoptosis. Purple lines: miR-21 decreases FasL/Fas to reduce apoptosis. Reported major signals in CFs. Yellow lines: TGF-β-induced miR-21 downregulates Smad7 and activates Smad2/3 to increase fibrosis. Blue lines: miR-21 inhibits JAGGED1 to increase fibrosis. Gray lines: miR-21 inhibits PTEN/AKT/MMP2 to increase fibrosis. Pink lines: exsomal miR-21 in CMs inhibits PDCD4/AP1 pathway to promote CFs fibrosis.
Paper: The Cell Type–Specific Functions of miR-21 in Cardiovascular Diseases. Beibei Dai, et al. Front Genet. 2020;11:563166. PMC7714932, FIGURE 2
Pathway figure: Ischemic heart disease: the roles of miR-21 in CMs and CFs.Reported major signals in CMs
